# Cerebellar Dysmetria
Organism: Homo sapiens
Source: DisGeNet, disease

Members (3):
RPL27A, SCN8A, SNX14